Kinetic measurements of one enzymatic reaction
Bacteroides fragilis: alpha-galactosidase (EC 3.2.1.22), glaB (Q5LGZ8). Source: Identification of a GH110 subfamily of alpha 1,3-galactosidases: novel enzymes for removal of the alpha 3Gal xenotransplantation antigen (PMID 18227066).
  forward direction
  values for wildtype BfGal110B, pH 6.8, 26.0 °C: kcat/Km(alpha-D-Galactosyl-1,3-beta-D-galactosyl-1,4-N-acetyl-D-glucosamine) 7.9e+04 M^-1 s^-1

Reaction: H2O + alpha-D-Galactosyl-1,3-beta-D-galactosyl-1,4-N-acetyl-D-glucosamine <-> beta-D-Galactose + N-Acetyllactosamine (SABIO-RK)